A human disease entry

[Genes]
BGN (biglycan)

[Pathways]
Cytoskeleton in muscle cells (hsa04820)

[Networks]
Cytoskeleton in muscle cells (nt06539)

Name of this disease: Meester-Loeys syndrome
KEGG disease H02720
Category: Cardiovascular disease

Meester-Loeys syndrome (MRLS) is an X-linked thoracic aortic aneurysm and dissection (TAAD) syndrome. In addition to the aorta, aneurysms in the brain, pulmonary artery, and ductus arteriosus have been described. The disease is caused by loss-of-function mutations in the biglycan gene (BGN). Biglycan is a small leucine-rich class I proteoglycan involved in the maintenance and assembly of the extracellular matrix (ECM).

[Parent group]
Familial thoracic aortic aneurysm and dissection

[Classification]
Human diseases in ICD-11 classification > 20 Developmental anomalies > Multiple developmental anomalies or syndromes > LD28  Syndromes with connective tissue involvement as a major feature
Pathway-based classification of diseases > Cellular process > nt06539  Cytoskeleton in muscle cells

[Cross-references]
ICD-11: LD28.0Y
OMIM: 300989

[References]
Meester JAN et al. Expanding the clinical spectrum of biglycan-related Meester-Loeys syndrome. NPJ Genom Med 9:22 (2024) doi:10.1038/s41525-024-00413-z
